Metabolic convergence of ferroptosis, autophagy dysregulation, and antioxidant failure in ALS motor neuron degeneration (using figdraw)
From knowledge landscapes to network mechanisms: charting regulated cell death pathways in ALS. Jingxuan Zhang, et al. Front Aging Neurosci. 2026 Jan 30;18(NA). PMC12901334, F9

Metabolic convergence of ferroptosis, autophagy dysregulation, and antioxidant failure in ALS motor neuron degeneration (using figdraw). This schematic illustrates the integrated ferroptotic–autophagic–redox network underlying motor neuron vulnerability in amyotrophic lateral sclerosis (ALS). Upper left, iron-driven lipid peroxidation (ferroptosis axis): transferrin–TFRC–mediated iron uptake and NCOA4-dependent ferritinophagy increase the labile Fe2+ pool, facilitating Fenton chemistry and lipid peroxidation in PUFA-rich neuronal membranes. Lower left, PUFA–lipid peroxidation amplification module (ferroptosis execution phase): ACSL4 and LPCAT3 promote incorporation of polyunsaturated fatty acids (PUFAs) into membrane phospholipids, which are subsequently oxidized by lipoxygenases and mitochondrial ROS to generate toxic phospholipid hydroperoxides (PL-PUFA-OOH). Right, antioxidant and redox defense pathway (System xc−–GSH–GPX4): impaired cystine import via System xc− limits glutathione (GSH) synthesis and compromises GPX4-mediated detoxification of lipid peroxides. Dysregulated autophagy in ALS links these modules by releasing excess iron (ferritinophagy), increasing PUFA availability (lipophagy), and failing to clear damaged mitochondria (impaired mitophagy), resulting in ROS spillover, oxidative neuronal injury, and progressive motor neuron degeneration

Automatic matches of the figure's words to Homo sapiens gene names (unchecked): TFRC, NCOA4, FTH1, FTL, LPCAT3, GPX4
